Organism: Homo sapiens
Location: Cytoplasm
General function: Involved in actin binding
Specific function: Actin-bundling protein in the absence of calcium
Domains: efhand (PF00036), CH (PF00307)

Associated metabolites:
Calcium

Gene Ontology:
Function: cation binding; metal ion binding; binding; actin binding; ion binding; protein binding; cytoskeletal protein binding; calcium ion binding

References:
PMID 14702039, PMID 15489334, PMID 8139549

Protein: Plastin-1 (gene PLS1, UniProt Q14651, HMDBP07946, locus 3q23); also called I-plastin, Intestine-specific plastin